benzoylformate carboxy-lyase (benzaldehyde-forming)
KEGG reaction R01764

## Equation
alpha-Oxo-benzeneacetic acid <=> Benzaldehyde + CO2

## Compounds
CO2 (C00011, CO2)
Benzaldehyde (C00261, C7H6O)
alpha-Oxo-benzeneacetic acid (C02137, C8H6O3)

## Substrate-product pairs
Benzaldehyde / alpha-Oxo-benzeneacetic acid (RC00595)

## Pathways
Aminobenzoate degradation (map00627)
Microbial metabolism in diverse environments (map01120)

## Enzymes
benzoylformate decarboxylase (EC 4.1.1.7)

## Orthologs
benzoylformate decarboxylase (mdlC, K01576)

## Cross-references
RHEA: 23371
